Organism: Homo sapiens

Regulation collected from pathway and interaction resources:
ATM (Serine-protein kinase ATM) acts on [this gene product] [SPIKE; PMID 17525332]
Binding partners, no direction known: BRCA1 [SPIKE; PMID 17697391]; PCGF1 [DIP, HINT, IntAct, Lit-BM-17; PMID 23523425, 27568929, 33961781, 22325352, 26687479, 27505670, 27705803]; PCGF3 [BioGRID, HINT, Lit-BM-17; PMID 27568929, 23523425, 22325352, 27705803]

Intercellular roles and location: intracellular
SIGNOR pathways: Acute Myeloid Leukemia

Target: BCORL1
Identifier: Q5H9F3
Protein name: BCL-6 corepressor-like protein 1